AHR and NRF2 in Skin Homeostasis and Atopic Dermatitis
AHR and NRF2 in Skin Homeostasis and Atopic Dermatitis. Tomohiro Edamitsu, et al. Antioxidants (Basel). 2022 Feb;11(2):227. PMC8868544, F1

AHR and NRF2 in xenobiotic detoxification. (a) The AHR signaling pathway. In the absence of a ligand, AHR forms a complex with HSP90, p23 and XAP2 in the cytoplasm. Upon binding of ligands such as PAHs or dioxins, AHR translocates into the nucleus and forms a heterodimer with ARNT. The AHR-ARNT heterodimer binds to XRE in regulatory regions of target genes, which mainly encode phase I detoxification enzymes. (b) The KEAP1-NRF2 system. Under physiological conditions, KEAP1 binds and ubiquitinates NRF2 in the cytoplasm and promotes the degradation of NRF2 through the ubiquitin–proteasome pathway. Upon exposure to oxidative or electrophilic stresses, reactive cysteine residues of KEAP1 are modified, which leads to dysfunction of the ubiquitin ligase activity of KEAP1. Under this condition, newly made NRF2 escapes from KEAP1, translocates into the nucleus and forms a heterodimer with sMAF. The NRF2-sMAF heterodimer binds to CsMBE (also known as ARE or EpRE) in the regulatory regions of target genes, which mainly encode phase II detoxication enzymes and phase III transporters. (c) Xenobiotic detoxification. Xenobiotic detoxification consists of three phases. The phase I detoxication reaction involves oxidation or reduction of hydrophobic xenobiotics. The phase II detoxification reaction involves conjugation of the hydrophilic moiety by transferases to phase I metabolites, leading to the transformation of hydrophobic xenobiotics into water-soluble molecules. In the phase III reaction, the conjugated metabolites are eliminated from the cells through MRPs.

Possible Homo sapiens genes, matched automatically to the figure's text: PAH, AHR, KEAP1, ARNT
